Ortholog: potassium inwardly-rectifying channel subfamily J member 1
KEGG ortholog K04995
Symbol: KCNJ1, KIR1.1

Pathways:
  Aldosterone-regulated sodium reabsorption (map04960)
  Gastric acid secretion (map04971)

Diseases:
  Bartter syndrome (H00239)

Functional classification:
  KEGG Orthology (KO) > Brite Hierarchies > Protein families: signaling and cellular processes > Ion channels
  Ion channels > Voltage-gated cation channels > Potassium channel, inwardly-rectifying (Kir)

Genes in model organisms:
  Homo sapiens (human): KCNJ1
  Mus musculus (house mouse): Kcnj1
  Rattus norvegicus (rat): Kcnj1
  Danio rerio (zebrafish): kcnj1a.1, kcnj1a.2, kcnj1b, kcnj1a.5, kcnj1a.6, kcnj1a.3, kcnj1a.4

Cross-references:
  GO: 0015272
  TC: 1.A.2.1.1

References:
  Shuck ME et al. Cloning and characterization of multiple forms of the human kidney ROM-K potassium channel. J Biol Chem 269:24261-70 (1994) PMID:7929082
